Glycogen synthase kinase 3B suppresses polyglutamine aggregation by inhibiting Vaccinia-related kinase 2 activity
Glycogen synthase kinase 3β suppresses polyglutamine aggregation by inhibiting Vaccinia-related kinase 2 activity. Eunju Lee, et al. Sci Rep. 2016;6:29097. PMC4932512, F5

The TRiC/CCT complex reduces the formation of polyQ protein aggregates. VRK2 affects TRiC protein degradation by regulating the stability of CCT4 subunits. We found that GSK3β interacted with VRK2 and inhibited VRK2 catalytic activity, which reduced HttQ103 aggregation through increased CCT4 stability.

Possible Homo sapiens genes, matched automatically to the figure's text: MARVELD2, VRK2, GSK3B
